Compound: 2-Fluorobenzoyl-CoA
KEGG compound C02784

## Properties
- Formula: C28H39FN7O17P3S
- Exact mass: 889.132
- Mol weight: 889.6306

## Cross-references
- PubChem: 5735
- ChEBI: 27490
- NIKKAJI: J1.748.828G
